hsa-miR-411-3p
Homo sapiens, DIANA-TarBase

Experimentally supported targets (44):
ADM C6orf62 CCN2 CCND1 CCT6A CDKN1B COL8A1 COMMD3-BMI1 CSNK1A1 DDX17 DHX36 FAM167A FST GDNF GOLGB1 H3-3B HOXA10 LARP1 MACF1 MME MTX2 NAP1L1 NGRN NRP1 NUP205
PANK3 PCM1 PFN2 RASSF8 RGMB SAP130 SAT1 SCRN1 SLC7A11 SPRY4 STAT1 STC1 TRIM25 TRIP12 UBR4 USP42 USP9Y ZNF792 ZNFX1
